Possible Homo sapiens genes, matched automatically to the figure's text: TNF, VEGFD, VEGFB, PGF, VEGFA, VEGFC, FLT1, FLT4, KDR, JTB, SRC, CDH17, GSTP1

Caption: Proposed pathway for inhibition of increases in GSTpi-mediated monolayer permeability via Src/VE-cadherin signaling. GSTpi inhibited TNF-α-induced endothelial permeability by S-glutathionylation of Src kinase, thereby decreasing downstream phospho-VE-cadherin, phospho-p120, and phospho-β-Catenin levels and inhibiting vascular permeability.
Paper: GSTpi regulates VE-cadherin stabilization through promoting S-glutathionylation of Src. Yang Yang, et al. Redox Biol. 2020 Feb;30:101416. PMC6957793, Fig. 9
Pathway figure: Proposed pathway for inhibition of increases in GSTpi-mediated monolayer permeability via Src/VE-cadherin signaling
